lft2 (ZFIN:ZDB-GENE-990630-11)
GO-CAM causal activity model. Organism: Danio rerio.

Annotated activities:
- lft2 acts causally upstream of or within mesoderm development [mutant phenotype: PMID 29215332]
- lft2 acts causally upstream of or within heart field specification [mutant phenotype: PMID 21937597]